# 6-Geranylgeranyl-2,3-dimethylbenzene-1,4-diol
KEGG compound C20738

Properties
Formula: C28H42O2
Exact mass: 410.3185
Mol weight: 410.63

Reactions
gamma-Tocotrienol <=> 6-Geranylgeranyl-2,3-dimethylbenzene-1,4-diol (R10624, EC 5.5.1.24)
S-Adenosyl-L-methionine + 6-Geranylgeranyl-2-methylbenzene-1,4-diol <=> S-Adenosyl-L-homocysteine + 6-Geranylgeranyl-2,3-dimethylbenzene-1,4-diol (R10710, EC 2.1.1.295)

Pathways
Ubiquinone and other terpenoid-quinone biosynthesis (map00130)
Metabolic pathways (map01100)
Biosynthesis of secondary metabolites (map01110)

Modules
Tocopherol/tocotorienol biosynthesis, homogentisate + phytyl/geranylgeranyl-PP => tocopherol/tocotorienol (M00112)

Cross-references
PubChem: 254741206
